probable glycosyl transferase (PA1391)

Organism: Pseudomonas aeruginosa PAO1
Location: Cytoplasmic
General function: biosynthetic process
Specific function: transferase activity, transferring glycosyl groups

Gene Ontology:
Function: transferase activity, transferring glycosyl groups
Process: biosynthetic process